GD1a-NeuGc-NeuAc
KEGG glycan G00730
Also called: (Gal)2 (GalNAc)1 (Glc)1 (Neu5Ac)1 (Neu5Gc)1 (Cer)1

Properties:
- Mass: 1288.1 (Cer)
- Composition: (Gal)2 (GalNAc)1 (Glc)1 (Neu5Ac)1 (Neu5Gc)1 (Cer)1
